UMP biosynthesis via salvage pathway in Porphyromonas gingivalis (strain ATCC BAA-308 / W83)

Class: Pyrimidine metabolism

Sub-pathway: UMP from uracil
Step 1 of 1: Uracil phosphoribosyltransferase, gene upp (PG_0752), UniProt P0C939, EC 2.4.2.9
  UMP + diphosphate = 5-phospho-alpha-D-ribose 1-diphosphate + uracil [RHEA:13017]
  Cofactors: Mg(2+)
  Regulation: Allosterically activated by GTP.
